Organism: Homo sapiens

Regulation collected from pathway and interaction resources:
AR (Androgen receptor) regulates transcription of [this gene product] [HTRIdb; PMID 20610535]
FOXP3 (Forkhead box protein P3) regulates transcription of [this gene product] [HTRIdb; PMID 20554955]
NR1I2 (Nuclear receptor subfamily 1 group I member 2) induces transcription of [this gene product] [HTRI, HTRIdb, DoRothEA confidence D; PMID 19129222]
Binding partners, no direction known: SNX1 [HINT, HuRI, IntAct; PMID 33961781, 21516116, 25416956, 32296183]; SNX2 [HINT, HuRI, IntAct; PMID 33961781, 32296183]

Intercellular roles and location: intracellular

Target: SNX32
Identifier: Q86XE0
Protein name: Sorting nexin-32